# PIK3R1, phosphoinositide-3-kinase, regulatory subunit 1 (alpha) (Homo sapiens)

Lipid-related gene in the LIPID MAPS Proteome Database (LMP002617). Gene ID 5295. UniProt P27986.

Synonyms: AGM7; GRB1; IMD36; p85; p85-ALPHA
Alternate names: phosphatidylinositol 3-kinase regulatory subunit alpha; PI3-kinase subunit p85-alpha; PI3K regulatory subunit alpha; ptdIns-3-kinase regulatory subunit alpha; phosphoinositide-3-kinase regulatory subunit; phosphatidylinositol 3-kinase-associated p-85 alpha; phosphatidylinositol 3-kinase 85 kDa regulatory subunit alpha; phosphatidylinositol 3-kinase, regulatory subunit, polypeptide 1 (p85 alpha)
Map Location: 5q13.1
Summary: Phosphatidylinositol 3-kinase phosphorylates the inositol ring of phosphatidylinositol at the 3-prime position. The enzyme comprises a 110 kD catalytic subunit and a regulatory subunit of either 85, 55, or 50 kD. This gene encodes the 85 kD regulatory subunit. Phosphatidylinositol 3-kinase plays an important role in the metabolic actions of insulin, and a mutation in this gene has been associated with insulin resistance. Alternative splicing of this gene results in four transcript variants encoding different isoforms. [provided by RefSeq, Jun 2011]
Disease: Agammaglobulinemia 7, autosomal recessive (AGM7) [MIM
Disease: SHORT syndrome (SHORTS) [MIM
Function: Binds to activated (phosphorylated) protein-Tyr kinases, through its SH2 domain, and acts as an adapter, mediating the association of the p110 catalytic unit to the plasma membrane. Necessary for the insulin-stimulated increase in glucose uptake and glycogen synthesis in insulin-sensitive tissues. Plays an important role in signaling in response to FGFR1, FGFR2, FGFR3, FGFR4, KITLG/SCF, KIT, PDGFRA and PDGFRB. Likewise, plays a role in ITGB2 signaling. {ECO
Ptm: Phosphorylated. Tyrosine phosphorylated in response to signaling by FGFR1, FGFR2, FGFR3 and FGFR4. Phosphorylated by CSF1R. Phosphorylated by ERBB4. Phosphorylated on tyrosine residues by TEK/TIE2. Dephosphorylated by PTPRJ. Phosphorylated by PIK3CA at Ser-608; phosphorylation is stimulated by insulin and PDGF. The relevance of phosphorylation by PIK3CA is however unclear (By similarity). Phosphorylated in response to KIT and KITLG/SCF. Phosphorylated by FGR. {ECO
Ptm: Polyubiquitinated in T-cells by CBLB; which does not promote proteasomal degradation but impairs association with CD28 and CD3Z upon T-cell activation. {ECO
Similarity: Belongs to the PI3K p85 subunit family.
Similarity: Contains 1 Rho-GAP domain. {ECO
Similarity: Contains 1 SH3 domain. {ECO
Similarity: Contains 2 SH2 domains. {ECO
Subunit: Heterodimer of a regulatory subunit PIK3R1 and a p110 catalytic subunit (PIK3CA, PIK3CB or PIK3CD). Interacts with FER. Interacts (via SH2 domain) with TEK/TIE2 (tyrosine phosphorylated). Interacts with PTK2/FAK1 (By similarity). Interacts with phosphorylated TOM1L1. Interacts with phosphorylated LIME1 upon TCR and/or BCR activation. Interacts with SOCS7. Interacts with RUFY3. Interacts (via SH2 domain) with CSF1R (tyrosine phosphorylated). Interacts with LYN (via SH3 domain); this enhances enzyme activity (By similarity). Interacts with phosphorylated LAT, LAX1 and TRAT1 upon TCR activation. Interacts with CBLB. Interacts with HIV-1 Nef to activate the Nef associated p21-activated kinase (PAK). This interaction depends on the C-terminus of both proteins and leads to increased production of HIV. Interacts with HCV NS5A. The SH2 domains interact with the YTHM motif of phosphorylated INSR in vitro. Also interacts with tyrosine-phosphorylated IGF1R in vitro. Interacts with CD28 and CD3Z upon T-cell activation. Interacts with IRS1 and phosphorylated IRS4, as well as with NISCH and HCST. Interacts with FASLG, KIT and BCR. Interacts with AXL, FGFR1, FGFR2, FGFR3 and FGFR4 (phosphorylated). Interacts with FGR and HCK. Interacts with PDGFRA (tyrosine phosphorylated) and PDGFRB (tyrosine phosphorylated). Interacts with ERBB4 (phosphorylated). Interacts with NTRK1 (phosphorylated upon ligand-binding). {ECO
Tissue Specificity: Isoform 2 is expressed in skeletal muscle and brain, and at lower levels in kidney and cardiac muscle. Isoform 2 and isoform 4 are present in skeletal muscle (at protein level).
KEGG pathways: AMPK signaling pathway; cAMP signaling pathway; cGMP-PKG signaling pathway; Signaling pathways regulating pluripotency of stem cells
GO function: ErbB-3 class receptor binding (IDA); insulin binding (IDA); insulin-like growth factor receptor binding (IPI); insulin receptor binding (IPI); insulin receptor substrate binding (ISS); neurotrophin TRKA receptor binding (IPI); phosphatidylinositol 3-kinase binding (ISS); phosphatidylinositol 3-kinase regulator activity (ISS); protein phosphatase binding (IPI); transmembrane receptor protein tyrosine kinase adaptor activity (ISS)
GO process: B cell differentiation (IEA); blood coagulation (TAS); cellular response to UV (IEA); epidermal growth factor receptor signaling pathway (TAS); extrinsic apoptotic signaling pathway via death domain receptors (IEA); Fc-epsilon receptor signaling pathway (TAS); Fc-gamma receptor signaling pathway involved in phagocytosis (TAS); fibroblast growth factor receptor signaling pathway (TAS); growth hormone receptor signaling pathway (IDA); innate immune response (TAS); insulin-like growth factor receptor signaling pathway (IPI); insulin receptor signaling pathway (TAS); intrinsic apoptotic signaling pathway in response to DNA damage (IEA); leukocyte migration (TAS); negative regulation of apoptotic process (IEA); negative regulation of cell-matrix adhesion (IEA); negative regulation of osteoclast differentiation (IEA); neurotrophin TRK receptor signaling pathway (TAS); NFAT protein import into nucleus (IEA); phosphatidylinositol 3-kinase signaling (IDA); phosphatidylinositol biosynthetic process (TAS); phosphatidylinositol-mediated signaling (TAS); phosphatidylinositol phosphorylation (ISS); phospholipid metabolic process (TAS); platelet activation (TAS); positive regulation of cell migration (IEA); positive regulation of establishment of protein localization to plasma membrane (ISS); positive regulation of glucose import (ISS); positive regulation of transcription from RNA polymerase II promoter (IEA); positive regulation of tumor necrosis factor production (IEA); protein phosphorylation (IEA); regulation of phosphatidylinositol 3-kinase activity (ISS); small molecule metabolic process (TAS); T cell costimulation (TAS); T cell receptor signaling pathway (TAS); viral process (IEA)
GO component: cell-cell junction (IEA); cytosol (TAS); membrane (IDA); phosphatidylinositol 3-kinase complex (ISS); phosphatidylinositol 3-kinase complex, class IA (ISS); plasma membrane (TAS)
Domains: PI3 kinase, P85 regulatory subunit; Rho GTPase activation protein; Rho GTPase-activating protein domain; SH2 domain; SH3_domain; Variant SH3 domain